Taurocholic Acid (part 2 of 2)
Homo sapiens, Comparative Toxicogenomics Database, MeSH D013656

- Cyclosporine inhibits the reaction [SLC10A1 protein results in increased uptake of Taurocholic Acid] (PMID 34079822)
- Dehydroepiandrosterone Sulfate inhibits the reaction [SLC10A1 protein results in increased uptake of Taurocholic Acid] (PMID 34079822)
- Erythrosine inhibits the reaction [SLC10A1 protein results in increased uptake of Taurocholic Acid] (PMID 34079822)
- Ezetimibe inhibits the reaction [SLC10A1 protein results in increased uptake of Taurocholic Acid] (PMID 34079822)
- Fusidic Acid inhibits the reaction [SLC10A1 protein results in increased transport of Taurocholic Acid] (PMID 27676153)
- Irbesartan inhibits the reaction [SLC10A1 protein results in increased uptake of Taurocholic Acid] (PMID 34079822)
- Losartan inhibits the reaction [SLC10A1 protein results in increased uptake of Taurocholic Acid] (PMID 34079822)
- lupenone affects the reaction [SLC10A1 protein results in increased uptake of Taurocholic Acid] (PMID 34079822)
- Piperazines analog promotes the reaction [SLC10A1 protein results in increased transport of Taurocholic Acid] (PMID 22641618)
- SLC10A1 protein results in increased import of Taurocholic Acid (PMID 25862123, 27450509)
- SLC10A1 protein results in increased transport of Taurocholic Acid (PMID 22641618, 27676153)
- SLC10A1 protein results in increased uptake of Taurocholic Acid (PMID 19464309, 23850984, 25106415)
- [Sodium co-treated with SLC10A1 protein] results in increased uptake of Taurocholic Acid (PMID 27989701)
- Sodium deficiency inhibits the reaction [SLC10A1 protein results in increased import of Taurocholic Acid] (PMID 25862123, 27450509)
- Sodium deficiency inhibits the reaction [SLC10A1 protein results in increased uptake of Taurocholic Acid] (PMID 34079822)
- Sulfobromophthalein inhibits the reaction [SLC10A1 protein results in increased uptake of Taurocholic Acid] (PMID 25106415, 34079822)
- Taurocholic Acid inhibits the reaction [SLC10A1 protein results in increased transport of daidzein metabolite] (PMID 25319728)
- Taurocholic Acid inhibits the reaction [SLC10A1 protein results in increased uptake of Indocyanine Green] (PMID 32209977)
- Taurocholic Acid inhibits the reaction [SLC10A1 protein results in increased uptake of Taurocholic Acid] (PMID 34079822)
- Taurocholic Acid inhibits the reaction [SLC10A1 protein results in increased uptake of Taurolithocholic Acid] (PMID 34079822)
- Taurocholic Acid promotes the reaction [SLC10A1 protein results in increased uptake of Fluorescein-5-isothiocyanate] (PMID 32209977)
- Taurolithocholic Acid inhibits the reaction [SLC10A1 protein results in increased uptake of Taurocholic Acid] (PMID 34079822)
- tetrabromobisphenol A inhibits the reaction [[Sodium co-treated with SLC10A1 protein] results in increased uptake of Taurocholic Acid] (PMID 27989701)
- tetrahydrophthalamic acid analog inhibits the reaction [SLC10A1 protein results in increased transport of Taurocholic Acid] (PMID 22641618)
- Tobacco Smoke Pollution inhibits the reaction [SLC10A1 protein results in increased import of Taurocholic Acid] (PMID 27450509)
- Troglitazone inhibits the reaction [SLC10A1 protein results in increased uptake of Taurocholic Acid] (PMID 34079822)
- Chenodeoxycholic Acid inhibits the reaction [SLC10A2 protein results in increased transport of Taurocholic Acid] (PMID 25466967)
- Erythrosine inhibits the reaction [SLC10A2 protein results in increased uptake of Taurocholic Acid] (PMID 34079822)
- SLC10A2 protein results in increased transport of Taurocholic Acid (PMID 25466967)
- SLC10A2 protein results in increased uptake of Taurocholic Acid (PMID 34079822)
- Sodium deficiency inhibits the reaction [SLC10A2 protein results in increased uptake of Taurocholic Acid] (PMID 34079822)
- Sulfobromophthalein inhibits the reaction [SLC10A2 protein results in increased uptake of Taurocholic Acid] (PMID 34079822)
- Taurocholic Acid inhibits the reaction [SLC10A2 protein results in increased uptake of Taurocholic Acid] (PMID 34079822)
- Taurocholic Acid inhibits the reaction [SLC10A2 protein results in increased uptake of Taurolithocholic Acid] (PMID 34079822)
- Taurolithocholic Acid inhibits the reaction [SLC10A2 protein results in increased uptake of Taurocholic Acid] (PMID 34079822)
- Troglitazone inhibits the reaction [SLC10A2 protein results in increased uptake of Taurocholic Acid] (PMID 34079822)
- Taurocholic Acid affects the reaction [SLC10A6 protein results in increased uptake of Dehydroepiandrosterone Sulfate] (PMID 34079822)
- Taurocholic Acid affects the reaction [SLC10A6 protein results in increased uptake of Taurolithocholic Acid] (PMID 34079822)
- Taurocholic Acid inhibits the reaction [SLC22A6 protein results in increased uptake of p-Aminohippuric Acid] (PMID 11602689)
- SLC22A8 protein affects the transport of Taurocholic Acid (PMID 11306713)
- Fidaxomicin inhibits the reaction [[SLC51A protein binds to SLC51B protein] which results in increased uptake of Taurocholic Acid] (PMID 32294204)
- [SLC51A protein binds to SLC51B protein] which results in increased uptake of Taurocholic Acid (PMID 32294204)
- 4-cresol sulfate promotes the reaction [SLCO1B1 protein results in increased uptake of Taurocholic Acid] (PMID 30639138)
- Bile Acids and Salts inhibits the reaction [SLCO1B1 protein results in increased uptake of Taurocholic Acid] (PMID 19464309)
- Rifampin inhibits the reaction [SLCO1B1 protein results in increased import of Taurocholic Acid] (PMID 16479312)
- SLCO1B1 protein binds to and results in increased uptake of Taurocholic Acid (PMID 31254566)
- SLCO1B1 protein results in increased import of Taurocholic Acid (PMID 16479312)
- SLCO1B1 protein results in increased transport of Taurocholic Acid (PMID 29933103)
- SLCO1B1 protein results in increased uptake of Taurocholic Acid (PMID 19464309, 30639138)
- SLCO1B1 SNP results in increased abundance of Taurocholic Acid (PMID 22022402)
- Taurocholic Acid inhibits the reaction [SLCO1B1 protein results in increased susceptibility to cyanoginosin LR] (PMID 26134461)
- Taurocholic Acid inhibits the reaction [SLCO1B1 protein results in increased susceptibility to Okadaic Acid] (PMID 26134461)
- SLCO1B3 protein results in increased uptake of Taurocholic Acid (PMID 19464309, 30639138)
- Taurocholic Acid inhibits the reaction [SLCO1B3 protein results in increased susceptibility to cyanoginosin LR] (PMID 26134461)
- Taurocholic Acid inhibits the reaction [SLCO1B3 protein results in increased susceptibility to Okadaic Acid] (PMID 26134461)
- Rutin promotes the reaction [SLCO2B1 protein results in increased uptake of Taurocholic Acid] (PMID 24285294)
- SLCO2B1 protein results in increased uptake of Taurocholic Acid (PMID 24285294)
- Curcumin analog inhibits the reaction [[Sodium Cholate co-treated with Deoxycholic Acid co-treated with Glycocholic Acid co-treated with Taurocholic Acid] results in decreased expression of and results in decreased activity of SOD2 protein] (PMID 22316666)
- Curcumin analog inhibits the reaction [[Sodium Cholate co-treated with Deoxycholic Acid co-treated with Glycocholic Acid co-treated with Taurocholic Acid] results in increased expression of and results in decreased activity of SOD2 protein] (PMID 22316666)
- Curcumin analog promotes the reaction [[Sodium Cholate co-treated with Deoxycholic Acid co-treated with Glycocholic Acid co-treated with Taurocholic Acid] results in increased expression of SOD2 protein] (PMID 22316666)
- manganese(III)-tetrakis(4-benzoic acid)porphyrin inhibits the reaction [[Sodium Cholate co-treated with Deoxycholic Acid co-treated with Glycocholic Acid co-treated with Taurocholic Acid] results in decreased expression of and results in decreased activity of SOD2 protein] (PMID 22316666)
- manganese(III)-tetrakis(4-benzoic acid)porphyrin promotes the reaction [[Sodium Cholate co-treated with Deoxycholic Acid co-treated with Glycocholic Acid co-treated with Taurocholic Acid] results in increased expression of SOD2 protein] (PMID 22316666)
- Plant Extracts inhibits the reaction [[Sodium Cholate co-treated with Deoxycholic Acid co-treated with Glycocholic Acid co-treated with Taurocholic Acid] results in decreased expression of and results in decreased activity of SOD2 protein] (PMID 22316666)
- Plant Extracts inhibits the reaction [[Sodium Cholate co-treated with Deoxycholic Acid co-treated with Glycocholic Acid co-treated with Taurocholic Acid] results in increased expression of and results in decreased activity of SOD2 protein] (PMID 22316666)
- [Sodium Cholate co-treated with Deoxycholic Acid co-treated with Glycocholic Acid co-treated with Taurocholic Acid] results in decreased expression of and results in decreased activity of SOD2 protein (PMID 22316666)
- [Sodium Cholate co-treated with Deoxycholic Acid co-treated with Glycocholic Acid co-treated with Taurocholic Acid] results in increased expression of and results in decreased activity of SOD2 protein (PMID 22316666)
- Sorafenib inhibits the reaction [Taurocholic Acid results in increased phosphorylation of STAT3 protein] (PMID 18512153)
- JTE 013 inhibits the reaction [Taurocholic Acid results in increased expression of TNF mRNA] (PMID 26518876)
- TNF protein results in decreased import of Taurocholic Acid (PMID 30876886)
- TNF protein results in decreased transport of Taurocholic Acid (PMID 37315771)

Effects on cell and tissue processes:
- JTE 013 inhibits the reaction [Taurocholic Acid results in increased activation of protein kinase B activity], in Bile Ducts, Epithelial Cells, Cell Line, Tumor (PMID 26518876)
- MK 2206 inhibits the reaction [Taurocholic Acid results in increased activation of protein kinase B activity], in Bile Ducts, Epithelial Cells, Cell Line, Tumor (PMID 26518876)
- Taurocholic Acid results in increased activation of protein kinase B activity, in Bile Ducts, Epithelial Cells, Cell Line, Tumor (PMID 26518876)
- Taurocholic Acid results in increased apoptotic process, in Human Umbilical Vein Endothelial Cells (PMID 28851649)
- VCAM1 protein inhibits the reaction [Taurocholic Acid results in increased apoptotic process], in Human Umbilical Vein Endothelial Cells (PMID 28851649)
- [deoxynivalenol affects bile acid and bile salt transport] which results in decreased transport of Taurocholic Acid, in Caco-2 Cells (PMID 35224661)
- [perfluorooctanoic acid affects bile acid biosynthetic process] which results in increased abundance of and results in increased secretion of Taurocholic Acid, in Liver, Cell Line, Tumor (PMID 32253466)
- Sorafenib inhibits the reaction [Taurocholic Acid results in increased cell population proliferation], in Esophagus, Cell Line, Tumor (PMID 18512153, 18840136)
- Taurocholic Acid results in decreased cell population proliferation, in Human Umbilical Vein Endothelial Cells (PMID 28851649)
- Taurocholic Acid results in increased cell population proliferation, in Esophagus, Cell Line, Tumor (PMID 18512153, 18840136)
- VCAM1 protein inhibits the reaction [Taurocholic Acid results in decreased cell population proliferation], in Human Umbilical Vein Endothelial Cells (PMID 28851649)
- Taurocholic Acid results in decreased cellular metabolic process, in Stomach, Epithelial Cells, Cell Line (PMID 15916778)
- [Tobramycin affects cellular response to bile acid] results in decreased transport of [Taurocholic Acid co-treated with Taurochenodeoxycholic Acid co-treated with Glycocholic Acid co-treated with Glycochenodeoxycholic Acid], in Caco-2 Cells (PMID 36889625)
- [Tobramycin affects cellular response to bile acid] which results in decreased transport of Taurocholic Acid, in Caco-2 Cells (PMID 36889625)
- [Cloxacillin affects efflux transmembrane transporter activity] which results in decreased export of Taurocholic Acid, in Hepatocytes, Cell Line, Tumor (PMID 30876886)
- [Erythromycin affects efflux transmembrane transporter activity] which results in decreased export of Taurocholic Acid, in Hepatocytes, Cell Line, Tumor (PMID 30876886)
- [Floxacillin affects efflux transmembrane transporter activity] which results in decreased export of Taurocholic Acid, in Hepatocytes, Cell Line, Tumor (PMID 30876886)
- [Levofloxacin affects efflux transmembrane transporter activity] which results in decreased export of Taurocholic Acid, in Hepatocytes, Cell Line, Tumor (PMID 30876886)
- [Nafcillin affects efflux transmembrane transporter activity] which results in decreased export of Taurocholic Acid, in Hepatocytes, Cell Line, Tumor (PMID 30876886)
- [trovafloxacin affects efflux transmembrane transporter activity] which results in decreased export of Taurocholic Acid, in Hepatocytes, Cell Line, Tumor (PMID 30876886)
- [IL1B protein affects import across plasma membrane] which results in decreased import of Taurocholic Acid, in Hepatocytes, Cell Line, Tumor (PMID 30876886)
- [IL6 protein affects import across plasma membrane] which results in decreased import of Taurocholic Acid, in Hepatocytes, Cell Line, Tumor (PMID 30876886)
- [TNF protein affects import across plasma membrane] which results in decreased import of Taurocholic Acid, in Hepatocytes, Cell Line, Tumor (PMID 30876886)
- [[TNF protein co-treated with IL6 protein co-treated with IL1B protein] affects import across plasma membrane] which results in decreased import of Taurocholic Acid, in Hepatocytes, Cell Line, Tumor (PMID 30876886)
- Sorafenib inhibits the reaction [Taurocholic Acid results in increased MAPK cascade], in Esophagus, Cell Line, Tumor (PMID 18840136)
- Taurocholic Acid results in increased MAPK cascade, in Esophagus, Cell Line, Tumor (PMID 18840136)
- [perfluoro-n-nonanoic acid results in increased positive regulation of bile acid metabolic process] which results in increased abundance of Taurocholic Acid, in Liver (PMID 34627976)
- [perfluorooctane sulfonic acid results in increased positive regulation of bile acid metabolic process] which results in increased abundance of Taurocholic Acid, in Liver (PMID 34627976)
- [perfluorooctanoic acid results in increased positive regulation of bile acid metabolic process] which results in increased abundance of Taurocholic Acid, in Liver (PMID 34627976)
- Taurocholic Acid inhibits the reaction [arsenic acid results in increased positive regulation of cell death], in HEK293 Cells (PMID 16479312)
- Taurocholic Acid inhibits the reaction [arsenite results in increased positive regulation of cell death], in HEK293 Cells (PMID 16479312)
- [Taurocholic Acid co-treated with 1-Naphthylisothiocyanate] results in increased positive regulation of cell migration, in Liver, Bile Ducts, Epithelial Cells, Cell Line (PMID 39030796)
- JTE 013 inhibits the reaction [Taurocholic Acid results in increased positive regulation of ERK1 and ERK2 cascade], in Bile Ducts, Epithelial Cells, Cell Line, Tumor (PMID 26518876)
- Taurocholic Acid results in increased positive regulation of ERK1 and ERK2 cascade, in Bile Ducts, Epithelial Cells, Cell Line, Tumor (PMID 26518876)
- JTE 013 inhibits the reaction [Taurocholic Acid results in increased positive regulation of I-kappaB kinase/NF-kappaB signaling], in Bile Ducts, Epithelial Cells, Cell Line, Tumor (PMID 26518876)
- Taurocholic Acid results in increased positive regulation of I-kappaB kinase/NF-kappaB signaling, in Bile Ducts, Epithelial Cells, Cell Line, Tumor (PMID 26518876)
- JTE 013 inhibits the reaction [Taurocholic Acid results in increased positive regulation of prostaglandin biosynthetic process], in Bile Ducts, Epithelial Cells, Cell Line, Tumor (PMID 26518876)
- JTE 013 inhibits the reaction [[Taurocholic Acid results in increased positive regulation of prostaglandin biosynthetic process] which results in increased chemical synthesis of Dinoprostone], in Bile Ducts, Epithelial Cells, Cell Line, Tumor (PMID 26518876)
- Taurocholic Acid results in increased positive regulation of prostaglandin biosynthetic process, in Bile Ducts, Epithelial Cells, Cell Line, Tumor (PMID 26518876)
- [Taurocholic Acid results in increased positive regulation of prostaglandin biosynthetic process] which results in increased chemical synthesis of Dinoprostone, in Bile Ducts (PMID 26518876)
- JTE 013 inhibits the reaction [Taurocholic Acid results in increased positive regulation of protein kinase B signaling], in Bile Ducts, Epithelial Cells, Cell Line, Tumor (PMID 26518876)
- Taurocholic Acid results in increased positive regulation of protein kinase B signaling, in Bile Ducts, Epithelial Cells, Cell Line, Tumor (PMID 26518876)
- Curcumin analog inhibits the reaction [[Sodium Cholate co-treated with Deoxycholic Acid co-treated with Glycocholic Acid co-treated with Taurocholic Acid] results in decreased superoxide dismutase activity], in Esophagus, Cell Line (PMID 22316666)
- manganese(III)-tetrakis(4-benzoic acid)porphyrin inhibits the reaction [[Sodium Cholate co-treated with Deoxycholic Acid co-treated with Glycocholic Acid co-treated with Taurocholic Acid] results in decreased superoxide dismutase activity], in Esophagus, Cell Line (PMID 22316666)
- Plant Extracts inhibits the reaction [[Sodium Cholate co-treated with Deoxycholic Acid co-treated with Glycocholic Acid co-treated with Taurocholic Acid] results in decreased superoxide dismutase activity], in Esophagus, Cell Line (PMID 22316666)
- Plant Extracts inhibits the reaction [[Sodium Cholate co-treated with Deoxycholic Acid co-treated with Glycocholic Acid co-treated with Taurocholic Acid] results in decreased superoxide dismutase activity], in Epithelial Cells, Cell Line (PMID 22316666)
- [Sodium Cholate co-treated with Deoxycholic Acid co-treated with Glycocholic Acid co-treated with Taurocholic Acid] results in decreased superoxide dismutase activity, in Esophagus, Cell Line (PMID 22316666)
- [Sodium Cholate co-treated with Deoxycholic Acid co-treated with Glycocholic Acid co-treated with Taurocholic Acid] results in decreased superoxide dismutase activity, in Epithelial Cells, Cell Line (PMID 22316666)
- [Ribavirin affects taurine metabolic process] which results in decreased abundance of Taurocholic Acid, in Lung, Cell Line, Tumor (PMID 36529159)
- [Cycloheximide affects transport] which results in decreased transport of Taurocholic Acid, in Caco-2 Cells (PMID 37315771)
- [deoxynivalenol affects transport] which results in decreased transport of Taurocholic Acid, in Caco-2 Cells (PMID 37315771)
- [Tobramycin affects transport] which results in decreased transport of Taurocholic Acid, in Caco-2 Cells (PMID 36074177)
